MNXR164884: phospholipase D

Reaction: 1-acyl-2-(5Z,8Z,11Z,14Z-eicosatetraenoyl)-sn-glycero-3-phosphocholine (MNXM146777) + H2O (WATER) = a 1-acyl-2-(5Z,8Z,11Z,14Z)-eicosatetraenoyl-sn-glycero-3-phosphate (MNXM150002) + choline (MNXM90)
Not balanced or not checked.
EC numbers: 3.1.4.4 (phospholipase D)

The same reaction in each source database:
- MetaCyc RXN-20531: a 1-acyl-2-arachidonoyl-phosphatidylcholine + H2O => a 1-acyl-2-arachidonoyl-sn-glycerol 3-phosphate + choline + H+
